arsenic detoxification (yeast)

Organisms with evidence: Saccharomyces cerevisiae, Chlamydomonas reinhardtii, Homo sapiens
Source: MetaCyc

Identifier: PWY-4621
Pathway class: Arsenic Compound Detoxification
Expected taxonomic range: Fungi
Key reactions: ATP-dependent vacuolar transporter YCF1; cytoplasmic arsenate reductase

Reactions in order:
1. S-adenosyl-L-methionine + an arsenite-[arsenite methyltransferase] + a reduced thioredoxin => S-adenosyl-L-homocysteine + a methylarsenite-[arsenite methyltransferase] + an oxidized thioredoxin + H+ (RXN-22333)
   enzyme: arsenic methyltransferase, gene not recorded
   follows step 7
2. S-adenosyl-L-methionine + a methylarsenite-[arsenite methyltransferase] + a reduced thioredoxin => S-adenosyl-L-homocysteine + a dimethylarsenite-[arsenite methyltransferase] + an oxidized thioredoxin + H+ (RXN-22334)
   enzyme: arsenic methyltransferase, gene not recorded
3. a dimethylarsenite-[arsenite methyltransferase] + H2O => dimethylarsonite + an [arsenite methyltransferase] (RXN-22335)
   enzyme: arsenic methyltransferase, gene not recorded
4. arsenous acid + 3 glutathione => arsenic triglutathione + 3 H2O (RXN-21019; spontaneous)
   follows step 10, 9, 7
5. ATP + arsenic triglutathione + H2O => ADP + arsenic triglutathione [out] + phosphate + H+ (EC 7.6.2.3; RXN-22320)
   enzyme: ATP-dependent vacuolar transporter YCF1, gene not recorded
6. a methylarsenite-[arsenite methyltransferase] + 2 H2O => methylarsonite + an [arsenite methyltransferase] (RXN-22329)
   enzyme: arsenic methyltransferase, gene not recorded
   follows step 1
7. arsenic triglutathione + an [arsenite methyltransferase] => an arsenite-[arsenite methyltransferase] + 3 glutathione (RXN-22332)
   enzyme: arsenic methyltransferase, gene not recorded
   follows step 5, 4, 3
8. arsenate [out] + Na+ [out] => arsenate + Na+ (RXN-22325)
   enzyme: sodium-arsenate cotransport, gene not recorded
9. arsenate + glutathione + a reduced glutaredoxin + 2 H+ => arsenous acid + a [glutaredoxin]-glutathione dithiol + H2O (EC 1.20.4.1; RXN-982)
   enzyme: cytoplasmic arsenate reductase [Saccharomyces cerevisiae], encoded by ACR2 (YPR200C); inhibited by arsenite
   enzyme: cytoplasmic arsenate reductase [Chlamydomonas reinhardtii], encoded by Cre07.g352550.t1.1, Cre01.g024850.t1.2 (A8HQ36)
   enzyme: cytoplasmic arsenate reductase [Homo sapiens], encoded by GSTO1 (P78417)
   follows step 7
10. arsenous acid [out] <=> arsenous acid (TRANS-RXN0-551)
   enzyme: GLUT1 glucose transporter, gene not recorded
11. arsenous acid <=> arsenite + H+ (RXN-22315; spontaneous)
   follows step 9
12. H+ [out] + arsenite => H+ + arsenite [out] (TRANS-RXN0-264)
   enzyme: arsenite:proton antiport, gene not recorded

Genes (4): ACR2, Cre07.g352550.t1, GSTO1, Cre01.g024850.t1.2
